Pathway figure: VitisCyc: a metabolic pathway knowledgebase for grapevine (Vitis vinifera)
Paper: VitisCyc: a metabolic pathway knowledgebase for grapevine (Vitis vinifera). Sushma Naithani, et al. Front Plant Sci. 2014;5:644. PMC4260676, F1

Caption: A view of VitisCyc home page listing examples of various functions and utilities; a brief database summary, browsing of enzymes, and pathways using ontology based hierarchical classification scheme, view of detailed pathway page and cellular overview diagram.
